# GTPase
KEGG ortholog K03595
Symbol: era, ERAL1

## Diseases
* Perrault syndrome (H02095)

## Functional classification
* KEGG Orthology (KO) > Brite Hierarchies > Protein families: genetic information processing > Ribosome biogenesis
* KEGG Orthology (KO) > Brite Hierarchies > Protein families: genetic information processing > Mitochondrial biogenesis
* Ribosome biogenesis > Eukaryotic type > Other ribosome biogenesis factors
* Ribosome biogenesis > Prokaryotic type > GTPases
* Mitochondrial biogenesis > Mitochondrial DNA transcription, translation, and replication factors > Mitochondrial transcription and translation factors > Other mitochondrial DNA transcription and translation factors

## Genes in model organisms
* Homo sapiens (human): ERAL1
* Mus musculus (house mouse): Eral1
* Drosophila melanogaster (fruit fly): CG7488
* Caenorhabditis elegans (nematode): eral-1
* Arabidopsis thaliana (thale cress): AT1G30960, AT5G66470
* Escherichia coli K-12 MG1655: era
* Bacillus subtilis subsp. subtilis 168: era
* Rattus norvegicus (rat): Eral1
* Danio rerio (zebrafish): eral1
* Oryza sativa japonica (Japanese rice): 4344938, wsl6
* Mycobacterium tuberculosis H37Rv: era
* Pseudomonas aeruginosa PAO1: era
* Synechocystis sp. PCC 6803: sll0503, Era

## Cross-references
* COG: COG1159
* GO: 0043024

## References
* Dennerlein S et al. Human ERAL1 is a mitochondrial RNA chaperone involved in the assembly of the 28S small mitochondrial ribosomal subunit. Biochem J 430:551-8 (2010) doi:10.1042/BJ20100757
* Inoue K et al. Specific growth inhibition by acetate of an Escherichia coli strain expressing Era-dE, a dominant negative Era mutant. J Mol Microbiol Biotechnol 4:379-88 (2002)
